Level of organisation: Cellular
Component: process hormone secretion (GO:0046879), object Luteinizing hormone (CHEBI:81568), action decreased
Upstream events: Decreased, GnRH pulsatility/release in hypothalamus
Downstream events: interruption, Ovulation; prolonged, estrus cycle

Name: Decreased, LH Surge from anterior pituitary
Key event 1072, AOP-Wiki

Part of:
- GnRH pulse disruption leading to mammary adenomas and carcinomas in the SD rat. (AOP 168, as key event)
- GnRH pulse disruption leading to pituitary adenomas and carcinomas in the SD rat. (AOP 169, as key event)